Silymarin
Homo sapiens, Comparative Toxicogenomics Database, MeSH D012838

Silymarin results in decreased expression of protein:
- CCNA1, CCNB1, CCND1, CCND3, CCNE1, CDC25A, CDC25B, CDC25C, CDK1, CDK2, CDK4, SKP2 (PMID 18435416)

Silymarin results in decreased activity of protein:
- ABCB11 (PMID 24014644)
- MGMT (PMID 16950796)
- UGT1A (PMID 15921999)

Silymarin results in increased expression of mRNA:
- MGMT (PMID 16950796)
- NFE2L2 (PMID 22709784)
- NR1I2 (PMID 29933105)

Silymarin results in increased expression of protein:
- ABCG2 (PMID 17077187)
- CDKN1B (PMID 18435416)

Silymarin results in increased activity of protein:
- CAT, GSR (PMID 20600218)

Silymarin results in increased phosphorylation of protein:
- CHEK2 (PMID 18435416)

Silymarin affects the localization of protein:
- NFE2L2 (PMID 22709784)

Silymarin results in increased cleavage of protein:
- PARP1 (PMID 19168119)

Silymarin metabolite results in decreased activity of protein:
- UGT1A (PMID 15921999)

Interactions in context:
- Silymarin inhibits the reaction [ABCB11 protein results in increased transport of Taurocholic Acid] (PMID 24014644)
- Silymarin inhibits the reaction [ABCC1 protein results in decreased susceptibility to Etoposide] (PMID 16156793)
- Silymarin inhibits the reaction [ABCC1 protein results in increased export of fluorexon] (PMID 16156793)
- Silymarin inhibits the reaction [ABCC1 protein results in increased export of S-(2,4-dinitrophenyl)glutathione] (PMID 16156793)
- Silymarin inhibits the reaction [ABCC1 protein results in increased hydrolysis of Adenosine Triphosphate] (PMID 16156793)
- Silymarin inhibits the reaction [ABCC4 protein results in increased export of Cyclic GMP] (PMID 16156793)
- Silymarin inhibits the reaction [ABCC4 protein results in increased hydrolysis of Adenosine Triphosphate] (PMID 16156793)
- Silymarin inhibits the reaction [Alprostadil promotes the reaction [ABCC4 protein results in increased hydrolysis of Adenosine Triphosphate]] (PMID 16156793)
- Silymarin inhibits the reaction [ABCC5 protein results in increased export of 2',7'-bis(carboxyethyl)-5(6)-carboxyfluorescein] (PMID 16156793)
- AHR protein promotes the reaction [Silymarin results in increased expression of ABCG2 protein] (PMID 17077187)
- Silymarin inhibits the reaction [Benzo(a)pyrene results in increased activity of ACHE protein] (PMID 22052664)
- Silymarin inhibits the reaction [Oleic Acid results in decreased secretion of ALB protein] (PMID 23348005)
- Silymarin inhibits the reaction [Ethanol results in increased expression of ALDH2 protein] (PMID 19778255)
- [essential 303 forte co-treated with Silymarin] affects the activity of CASP1 protein (PMID 25903262)
- [essential 303 forte co-treated with Silymarin co-treated with Melatonin analog] affects the activity of CASP1 protein (PMID 25903262)
- [essential 303 forte co-treated with Silymarin co-treated with Melatonin analog] affects the activity of CASP3 protein (PMID 25903262)
- Benzo(a)pyrene inhibits the reaction [Silymarin results in increased activity of CAT protein] (PMID 20600218)
- Silymarin inhibits the reaction [Benzo(a)pyrene results in decreased activity of CAT protein] (PMID 20600218)
- Silymarin inhibits the reaction [Oleic Acid results in decreased activity of CAT protein] (PMID 23348005)
- Silymarin inhibits the reaction [Lipopolysaccharides results in increased expression of CCL2 protein] (PMID 24707119)
- Silymarin inhibits the reaction [Lipopolysaccharides results in increased expression of CCL5 protein] (PMID 24707119)
- Silymarin inhibits the reaction [[TNF protein co-treated with IFNG protein] results in increased secretion of CCL5 protein] (PMID 22411727)
- Silymarin inhibits the reaction [Lipopolysaccharides results in increased expression of CSF2 protein] (PMID 24707119)
- Silymarin inhibits the reaction [Lipopolysaccharides results in increased expression of CSF3 protein] (PMID 24707119)
- Silymarin inhibits the reaction [Oleic Acid results in increased expression of CXCL8 protein] (PMID 23348005)
- Silymarin inhibits the reaction [Ethanol results in increased expression of CYP2E1 protein] (PMID 19778255)
- Silymarin results in increased activity of [ESR1 protein binds to ESR2 protein] (PMID 16076518)
- [essential 303 forte co-treated with Silymarin] affects the activity of G6PD protein (PMID 25903262)
- [essential 303 forte co-treated with Silymarin co-treated with Melatonin analog] affects the activity of G6PD protein (PMID 25903262)
- NFE2L2 mutant form inhibits the reaction [Silymarin inhibits the reaction [S100B protein results in decreased expression of GCLM mRNA]] (PMID 23331247)
- Silymarin inhibits the reaction [S100B protein results in decreased expression of GCLM mRNA] (PMID 23331247)
- Silymarin inhibits the reaction [Ethanol results in increased expression of GPT protein] (PMID 34346143)
- Benzo(a)pyrene inhibits the reaction [Silymarin results in increased activity of GSR protein] (PMID 20600218)
- [essential 303 forte co-treated with Silymarin] affects the activity of GSR protein (PMID 25903262)
- [essential 303 forte co-treated with Silymarin co-treated with Melatonin analog] affects the activity of GSR protein (PMID 25903262)
- Silymarin inhibits the reaction [Benzo(a)pyrene results in decreased activity of GSR protein] (PMID 20600218)
- NFE2L2 mutant form inhibits the reaction [Silymarin inhibits the reaction [S100B protein results in decreased expression of HMOX1 mRNA]] (PMID 23331247)
- Silymarin inhibits the reaction [S100B protein results in decreased expression of HMOX1 mRNA] (PMID 23331247)
- Silymarin promotes the reaction [Paraquat results in increased expression of HMOX1 mRNA] (PMID 22709784)
- Silymarin promotes the reaction [Paraquat results in increased expression of HMOX1 protein] (PMID 22709784)
- Silymarin inhibits the reaction [Ethanol results in increased expression of HSPA8 protein] (PMID 19778255)
- Silymarin inhibits the reaction [Lipopolysaccharides results in increased expression of IFNG protein] (PMID 24707119)
- Silymarin results in decreased susceptibility to [TNF protein co-treated with IFNG protein] (PMID 24216625)
- Silymarin inhibits the reaction [Lipopolysaccharides results in increased expression of IL10 protein] (PMID 24707119)
- Silymarin inhibits the reaction [Lipopolysaccharides results in increased expression of IL1A protein] (PMID 24707119)
- Silymarin inhibits the reaction [S100B protein results in increased expression of IL1B protein] (PMID 23331247)
- Silymarin inhibits the reaction [Lipopolysaccharides results in increased expression of IL1RN protein] (PMID 24707119)
- Silymarin inhibits the reaction [Lipopolysaccharides results in increased expression of IL6 protein] (PMID 24707119)
- Silymarin inhibits the reaction [S100B protein results in increased expression of KEAP1 protein] (PMID 23331247)
- Silymarin results in increased expression of and results in increased activity of MGMT protein (PMID 16950796)
- Silymarin inhibits the reaction [S100B protein results in increased expression of and affects the localization of NCF1 protein] (PMID 23331247)
- Paraquat promotes the reaction [Silymarin affects the localization of NFE2L2 protein] (PMID 22709784)
- [Silymarin co-treated with Paraquat] results in increased expression of NFE2L2 protein (PMID 22709784)
- Silymarin inhibits the reaction [S100B protein results in decreased expression of NFE2L2 protein] (PMID 23331247)
- Silymarin promotes the reaction [Paraquat results in increased expression of NFE2L2 mRNA] (PMID 22709784)
- Silymarin promotes the reaction [S100B protein affects the localization of NFE2L2 protein] (PMID 23331247)
- Silymarin inhibits the reaction [Lipopolysaccharides results in increased expression of NFKBIA mRNA] (PMID 24707119)
- [Silymarin co-treated with Paraquat] results in increased expression of NQO1 mRNA (PMID 22709784)
- Silymarin promotes the reaction [Paraquat results in increased expression of NQO1 protein] (PMID 22709784)
- Silymarin inhibits the reaction [S100B protein results in increased expression of TNF protein] (PMID 23331247)
- Silymarin inhibits the reaction [Lipopolysaccharides results in increased expression of TNF mRNA] (PMID 24707119)
- Silymarin inhibits the reaction [Oleic Acid results in increased expression of TNF mRNA] (PMID 23348005)
- Silymarin inhibits the reaction [Oleic Acid results in increased expression of TNF protein] (PMID 23348005)

Effects on cell and tissue processes:
- Silymarin inhibits the reaction [Ethanol results in increased apoptotic process], in Hep G2 Cells (PMID 34346143)
- Silymarin inhibits the reaction [tert-Butylhydroperoxide results in decreased cell population proliferation], in Hepatocytes, Cell Line, Transformed (PMID 27050144)
- Silymarin inhibits the reaction [Ethanol results in decreased cellular metabolic process], in Hep G2 Cells (PMID 34346143)
- Silymarin inhibits the reaction [Benzo(a)pyrene results in decreased glutathione biosynthetic process], in Erythrocytes (PMID 22052664)
- Silymarin results in increased glutathione biosynthetic process, in Erythrocytes (PMID 22052664)
- Silymarin inhibits the reaction [[Ethanol affects glutathione metabolic process] which results in decreased abundance of Glutathione], in Hep G2 Cells (PMID 34346143)
- [essential 303 forte co-treated with Silymarin] affects glutathione peroxidase activity, in Liver (PMID 25903262)
- [essential 303 forte co-treated with Silymarin co-treated with Melatonin analog] affects glutathione peroxidase activity, in Liver (PMID 25903262)
- Silymarin inhibits the reaction [Benzo(a)pyrene results in decreased glutathione peroxidase activity], in Erythrocytes (PMID 22052664)
- Silymarin inhibits the reaction [Cyclophosphamide results in increased lipid catabolic process], in Liver (PMID 26615121)
- Silymarin inhibits the reaction [[Ethanol affects lipid catabolic process] which results in increased abundance of Thiobarbituric Acid Reactive Substances], in Hep G2 Cells (PMID 34346143)
- Silymarin results in increased negative regulation of cell population proliferation, in Prostate, PC-3 Cells (PMID 18435416)
- Silymarin inhibits the reaction [[TNF protein co-treated with IFNG protein] affects negative regulation of chemokine (C-C motif) ligand 5 production], in Keratinocytes, Cell Line (PMID 24216625)
- Silymarin inhibits the reaction [[TNF protein co-treated with IFNG protein] affects negative regulation of interleukin-8 production], in Keratinocytes, Cell Line (PMID 24216625)
- Silymarin results in increased negative regulation of mitotic cell cycle, in Prostate, PC-3 Cells (PMID 18435416)
- Silymarin inhibits the reaction [[[TNF protein co-treated with IFNG protein] results in increased positive regulation of cytokine production involved in inflammatory response] which results in increased secretion of CCL5 protein], in Bronchi, Epithelial Cells, Cell Line (PMID 22411727)
- NFE2L2 mutant form inhibits the reaction [Silymarin inhibits the reaction [S100B protein affects protein kinase C activity]], in Monocytes, Cell Line, Tumor (PMID 23331247)
- Silymarin inhibits the reaction [S100B protein affects protein kinase C activity], in Monocytes, Cell Line, Tumor (PMID 23331247)
- Silymarin inhibits the reaction [tert-Butylhydroperoxide results in increased reactive oxygen species biosynthetic process], in Hepatocytes, Cell Line, Transformed (PMID 27050144)
- Silymarin inhibits the reaction [tert-Butylhydroperoxide results in increased reactive oxygen species biosynthetic process], in Hep G2 Cells (PMID 30928401)
- Silymarin inhibits the reaction [[Ethanol affects reactive oxygen species metabolic process] which results in increased abundance of Reactive Oxygen Species], in Hep G2 Cells, Intracellular Space (PMID 34346143)
- Silymarin inhibits the reaction [S100B protein results in increased reactive oxygen species metabolic process], in Monocytes, Cell Line, Tumor (PMID 23331247)
- [Silymarin co-treated with sodium arsenite] results in decreased sialylation, in MCF-7 Cells (PMID 17931660)
- Silymarin results in increased sialylation, in MCF-7 Cells (PMID 17931660)
